7-methoxyflavone
Homo sapiens, Comparative Toxicogenomics Database, MeSH C525137

Effects on cell and tissue processes:
- 7-methoxyflavone inhibits the reaction [IGF1 protein promotes the reaction [Estradiol results in increased cell population proliferation]], in MCF-7 Cells (PMID 17458902)
